WTD Attenuating Rheumatoid Arthritis via Suppressing Angiogenesis and Modulating the PI3K/AKT/mTOR/HIF-1A Pathway
WTD Attenuating Rheumatoid Arthritis via Suppressing Angiogenesis and Modulating the PI3K/AKT/mTOR/HIF-1α Pathway. Xin Ba, et al. Front Pharmacol. 2021;12:696802. PMC8502817, F9

The mechanism of WTD against angiogenesis in RA. Overview of the underlying mechanisms of WTD treatment by the PI3K/AKT/mTOR signaling pathway. Activation of PI3K by receptor tyrosine kinases promotes cell growth, proliferation, migration and invasion as well as angiogenesis. PI3K signaling can activate and phosphorylate AKT, and p-AKT can inhibit the expression of apoptosis-related genes to allow the cells to survive while promoting the expression of genes related to cell proliferation, migration, and invasion. More importantly, p-AKT can activate mTOR to upregulate the expression of HIF1α. HIF-1α is stabilized under hypoxic conditions and quickly translocated to the nucleus, where it facilitates the expression of the associated genes VEGF and ANGI). However, VEGF and ANGI can bind corresponding homologous receptors coupled to endothelial cells to promote synovial angiogenesis. PI3K, Phosphatidylinositide 3-kinases; AKT, protein kinase B; mTOR, Mammalian target of rapamycin; HIF-1α, Hypoxia-induced factor 1α; VEGF, Vascular endothelial growth factor; VEGFR2, Vascular endothelial growth factor receptor 2; ANG1, Angiopoietin 1; TEK, Angiopoietin-1 receptor.

Text mining of the figure suggests these Homo sapiens genes: KDR, PIK3CA, PIK3CB, PIK3CD, PIK3CG, PIK3R3, PIK3R4, PIK3R5, PIK3R6, PIK3R1, PIK3R2, AKT1, AKT2, AKT3, MTOR, TEK, VEGFA, VEGFB, VEGFC, VEGFD, PGF
